Pathway figure: Simplified model of hormone signaling pathways under different abiotic stress combinations in Arabidopsis
Paper: Hormone signaling pathways under stress combinations. Nobuhiro Suzuki. Plant Signal Behav. 2016;11(11):e1247139. PMC5157890, F1

Caption: Simplified model of hormone signaling pathways under different abiotic stress combinations in Arabidopsis. The models suggest the tailored response of Arabidopsis to (A) drought and heat combination, (B) drought and UV-B combination, and (C) osmotic and cold combination. The models were generated based on the researches using Arabidopsis subjected to different stress combinations. A model of the signaling pathway under the drought and UV-B combination was also suggested in a recent review based the researches using different plant species. ABA; abscisic acid, AUX; auxin, BR; brassinosteroid, ET; ethylene, JA; jasmonic acid, SA; salicylic acid.
